Regulon: SahR regulon
Organism: Rhodospirillum rubrum ATCC 11170
Source: RegPrecise 3
Regulator type: Transcription factor
Regulation mode: repressor
Size: 5 genes in 3 operons
Method: comparative genomics reconstruction; positions are relative to the first gene's start codon
Biological process: Methionine metabolism
Effector: S-adenosylhomocysteine
Regulator family: ArsR
Regulator locus tag: Rru_A1529
Regulog: SahR - Rhodospirillales

Regulated operons:
Operon sahR-metF-metH
  Site: ATATAAAGATATCTTTATAT at -88 (score 7.2)
  sahR (Rru_A1529): Transcriptional regulator of methionine metabolism, ArsR family
  metF (Rru_A1530): 5,10-methylenetetrahydrofolate reductase (EC 1.5.1.20)
  metH (Rru_A1531): 5-methyltetrahydrofolate--homocysteine methyltransferase (EC 2.1.1.13)
Operon ahcY
  Site: ATATAAAGATATCTTTATAT at -70 (score 7.2)
  ahcY (Rru_A3444): Adenosylhomocysteinase (EC 3.3.1.1)
Operon metE
  Site: ATATAAAGATATCTTCATAT at -377 (score 6.8)
  metE (Rru_A1718): 5-methyltetrahydropteroyltriglutamate--homocysteine methyltransferase (EC 2.1.1.14)
